Pathway figure: Major molecular mechanisms of the miR-21/PDCD4/JNK/ABCG2 axis in 5-FU-resistant CRC cells (top) and HCT116/FUR cells treated with SP600125 (bottom)
Paper: Repressing PDCD4 activates JNK/ABCG2 pathway to induce chemoresistance to fluorouracil in colorectal cancer cells. Lanlin Hu, et al. Ann Transl Med. 2021 Jan;9(2):114. PMC7867943, F7
Text mining of the figure suggests these Homo sapiens genes: ABCG2, PDCD4, MAPK8, MAPK9, MAPK10, FOS, FOSB, FOSL2, JUN, JUNB, FOSL1, JUND

Caption: Schematic representation of the major molecular mechanisms of the miR-21/PDCD4/JNK/ABCG2 axis in 5-FU-resistant CRC cells (top) and HCT116/FUR cells treated with SP600125 (bottom).
